Caption: In response to ligand binding a stimulation signaling can occur via G-protein-mediated pathway terminated by subsequent GRK/arrestin binding, or/and via β-arrestin-mediated pathway.
Paper: G protein-coupled receptors — recent advances. Dorota Latek, et al. Acta Biochim Pol. ;59(4):515-529. PMC4322417, F6
Pathway figure: G protein-coupled receptors — recent advances
